Ortholog: choline/ethanolamine phosphotransferase
KEGG ortholog K13644
Symbol: CEPT1
EC: 2.7.8.1, 2.7.8.2

[Reactions catalysed]
  CDP-choline + 1,2-Diacyl-sn-glycerol <=> CMP + Phosphatidylcholine (R01321)
  CDP-ethanolamine + 1,2-Diacyl-sn-glycerol <=> CMP + Phosphatidylethanolamine (R02057)
  CDP-choline + 1-Alkyl-2-acetyl-sn-glycerol <=> CMP + 2-Acetyl-1-alkyl-sn-glycero-3-phosphocholine (R04321)
  CMP-2-aminoethylphosphonate + 1,2-Diacyl-sn-glycerol <=> CMP + Diacylglyceryl-2-aminoethylphosphonate (R04920)
  CMP-N-trimethyl-2-aminoethylphosphonate + 1,2-Diacyl-sn-glycerol <=> CMP + Diacylglyceryl-N-trimethyl-2-aminoethylphosphonate (R04922)
  CDP-ethanolamine + 1-Alkyl-2-acylglycerol <=> CMP + 1-Alkyl-2-acylglycerophosphoethanolamine (R06364)
  O-1-Alk-1-enyl-2-acyl-sn-glycero-3-phosphoethanolamine + CMP <=> 1-Alkenyl-2-acylglycerol + CDP-ethanolamine (R07384)
  1-Alkyl-2-acylglycerol + CDP-choline <=> 1-Radyl-2-acyl-sn-glycero-3-phosphocholine + CMP (R07389)

[Pathways]
  Phosphonate and phosphinate metabolism (map00440)
  Glycerophospholipid metabolism (map00564)
  Ether lipid metabolism (map00565)
  Metabolic pathways (map01100)
  Biosynthesis of secondary metabolites (map01110)

[Modules]
  Phosphatidylcholine (PC) biosynthesis, choline => PC (M00090)
  Phosphatidylethanolamine (PE) biosynthesis, ethanolamine => PE (M00092)

[Functional classification]
  Enzymes > 2. Transferases > 2.7  Transferring phosphorus-containing groups > 2.7.8  Transferases for other substituted phosphate groups > 2.7.8.1  ethanolaminephosphotransferase
  Enzymes > 2. Transferases > 2.7  Transferring phosphorus-containing groups > 2.7.8  Transferases for other substituted phosphate groups > 2.7.8.2  diacylglycerol cholinephosphotransferase

[Genes in model organisms]
  Homo sapiens (human): CEPT1
  Mus musculus (house mouse): Cept1
  Rattus norvegicus (rat): Cept1
  Danio rerio (zebrafish): cept1a, cept1b

[Cross-references]
  GO: 0004307 0004142

[References]
  Henneberry AL and McMaster CR. Cloning and expression of a human choline/ethanolaminephosphotransferase: synthesis of phosphatidylcholine and phosphatidylethanolamine. Biochem J 339 ( Pt 2):291-8 (1999)
  Henneberry AL et al. The major sites of cellular phospholipid synthesis and molecular determinants of Fatty Acid and lipid head group specificity. Mol Biol Cell 13:3148-61 (2002) doi:10.1091/mbc.01-11-0540
